LPS core biosynthesis in Haemophilus influenzae (strain PittEE)

Class: Bacterial outer membrane biogenesis

Member: 3-deoxy-D-manno-octulosonic acid kinase, gene kdkA (CGSHiEE_01760), UniProt A5UAM9, EC 2.7.1.166
  an alpha-Kdo-(2->6)-lipid IVA + ATP = a 4-O-phospho-alpha-Kdo-(2->6)-lipid IVA + ADP + H(+) [RHEA:74271]
  Location: Cell inner membrane; Peripheral membrane protein; Cytoplasmic side
  Evidence for the pathway: by sequence model
